# Nostocyclopeptide A3
KEGG compound C15725

Properties:
- Formula: C41H56N8O9
- Exact mass: 804.417
- Mol weight: 804.9315
- Sequence: 0 Tyr  1 Gly  2 Gln  3 Ile  4 Ser  5 Pro  6 Phe (Cyclization: 0-6)
- Type: NRP
- Organism: Nostoc sp. ATCC 53789
- Gene: 0-2 NcpA [UP:Q84BC8]; 3-6 NcpB [UP:Q84BC7]

Comment:
- 5 Pro is modified by 4-methyl. (i.e. 4-Mehtylproline, MePro)
- 6 Phe is modified by p-methyl. (i.e. p-methylphenylalanine, MePhe)

Cross-references:
- PubChem: 47205051
- ChEBI: 80055
- NIKKAJI: J1.488.158A
